Benzamides
Cavia porcellus, Comparative Toxicogenomics Database, MeSH D001549

Benzamides analog binds to protein:
- SIGMAR1 (PMID 9352539)
